Curated chemical-gene interactions, Comparative Toxicogenomics Database
Organism: Cricetinae

The compound results in decreased activity of protein:
- NAT1, NAT2 (PMID 15720122)

Compound: N-hydroxy-4-acetylaminobiphenyl (MeSH C001365)
